dinitrophenylhydrazine
Homo sapiens, Comparative Toxicogenomics Database, MeSH C446799

Interactions in context:
- dinitrophenylhydrazine binds to [Acrolein binds to ALB protein] (PMID 32530271)
